MNXR203341: reaction in the MetaNetX namespace

Reaction: (6R)-5,10-methylene-5,6,7,8-tetrahydrofolate + D-serine + H2O = (6S)-5,6,7,8-tetrahydrofolate + alpha-(hydroxymethyl)serine
Mass and charge balanced.

The same reaction in each source database:
- Rhea 81343: (6R)-5,10-methylene-5,6,7,8-tetrahydrofolate + D-serine + H2O = alpha-(hydroxymethyl)serine + (6S)-5,6,7,8-tetrahydrofolate
